Nop56p-associated pre-rRNA complex
Homo sapiens, CORUM

Identification of pre-rRNA species within hNop56p-associated pre-ribosomal ribonucleoprotein complexes, coupled with the known functions of yeast orthologs of the probable trans-acting factors identified in man, demonstrated that hNop56p functions in the early to middle stages of 60 S subunit synthesis.

Synonyms: Nop56p-associated pre-ribosomal ribonucleoprotein complex
Functions: nucleus; ribosome biogenesis
Purification: anti tag coimmunoprecipitation; mass spectrometry studies of complexes
Reference: PMID 12777385

Subunits (104):
- ACTA2 (actin alpha 2, smooth muscle): Actin, aortic smooth muscle
- ACTG2 (actin gamma 2, smooth muscle): Actin, gamma-enteric smooth muscle
- BRIX1 (biogenesis of ribosomes BRX1): Ribosome biogenesis protein BRX1 homolog
- DDX21 (DExD-box helicase 21): Nucleolar RNA helicase 2
- DHX9 (DExH-box helicase 9): ATP-dependent RNA helicase A
- EBNA1BP2 (EBNA1 binding protein 2): Probable rRNA-processing protein EBP2
- EEF1A1 (eukaryotic translation elongation factor 1 alpha 1): Elongation factor 1-alpha 1
- EEF2 (eukaryotic translation elongation factor 2): Elongation factor 2
- FBL (fibrillarin rRNA 2'-O-methyltransferase): rRNA 2'-O-methyltransferase fibrillarin
- GNL3 (G protein nucleolar 3): Guanine nucleotide-binding protein-like 3
- H1-10 (H1.10 linker histone): Histone H1.10
- H1-3 (H1.3 linker histone, cluster member): Histone H1.3
- H2BC14 (H2B clustered histone 14): Histone H2B type 1-M
- HNRNPA1 (heterogeneous nuclear ribonucleoprotein A1): Heterogeneous nuclear ribonucleoprotein A1
- HNRNPM (heterogeneous nuclear ribonucleoprotein M): Heterogeneous nuclear ribonucleoprotein M
- HNRNPU (heterogeneous nuclear ribonucleoprotein U): Heterogeneous nuclear ribonucleoprotein U
- IGF2BP1 (insulin like growth factor 2 mRNA binding protein 1): Insulin-like growth factor 2 mRNA-binding protein 1
- ILF2 (interleukin enhancer binding factor 2): Interleukin enhancer-binding factor 2
- ILF3 (interleukin enhancer binding factor 3): Interleukin enhancer-binding factor 3
- LUC7L2 (LUC7 like 2, pre-mRNA splicing factor): Putative RNA-binding protein Luc7-like 2
- LYAR (Ly1 antibody reactive): Cell growth-regulating nucleolar protein
- MYBBP1A (MYB binding protein 1a): Myb-binding protein 1A
- NAP1L1 (nucleosome assembly protein 1 like 1): Nucleosome assembly protein 1-like 1
- NOLC1 (nucleolar and coiled-body phosphoprotein 1): Nucleolar and coiled-body phosphoprotein 1
- NOP56 (NOP56 ribonucleoprotein): Nucleolar protein 56
- NOP58 (NOP58 ribonucleoprotein): Nucleolar protein 58
- NPM1 (nucleophosmin 1): Nucleophosmin
- NUCLEOLIN (nucleolin multifunctional protein): Nucleolin
- PWP1 (PWP1 homolog, endonuclein): Periodic tryptophan protein 1 homolog
- RBM28 (RNA binding motif protein 28): RNA-binding protein 28
- RPL10 (ribosomal protein L10): Large ribosomal subunit protein uL16
- RPL10A (ribosomal protein L10a): Large ribosomal subunit protein uL1
- RPL11 (ribosomal protein L11): Large ribosomal subunit protein uL5
- RPL12 (ribosomal protein L12): Large ribosomal subunit protein uL11
- RPL13 (ribosomal protein L13): Large ribosomal subunit protein eL13
- RPL13A (ribosomal protein L13a): Large ribosomal subunit protein uL13
- RPL14 (ribosomal protein L14): Large ribosomal subunit protein eL14
- RPL15 (ribosomal protein L15): Large ribosomal subunit protein eL15
- RPL17 (ribosomal protein L17): Large ribosomal subunit protein uL22
- RPL18 (ribosomal protein L18): Large ribosomal subunit protein eL18
- RPL18A (ribosomal protein L18a): Large ribosomal subunit protein eL20
- RPL19 (ribosomal protein L19): Large ribosomal subunit protein eL19
- RPL21 (ribosomal protein L21): Large ribosomal subunit protein eL21
- RPL22 (ribosomal protein L22): Large ribosomal subunit protein eL22
- RPL23 (ribosomal protein L23): Large ribosomal subunit protein uL14
- RPL23A (ribosomal protein L23a): Large ribosomal subunit protein uL23
- RPL24 (ribosomal protein L24): Large ribosomal subunit protein eL24
- RPL26 (ribosomal protein L26): Large ribosomal subunit protein uL24
- RPL27 (ribosomal protein L27): Large ribosomal subunit protein eL27
- RPL27A (ribosomal protein L27a): Large ribosomal subunit protein uL15
- RPL28 (ribosomal protein L28): Large ribosomal subunit protein eL28
- RPL29 (ribosomal protein L29): Large ribosomal subunit protein eL29
- RPL3 (ribosomal protein L3): Large ribosomal subunit protein uL3
- RPL30 (ribosomal protein L30): Large ribosomal subunit protein eL30
- RPL31 (ribosomal protein L31): Large ribosomal subunit protein eL31
- RPL32 (ribosomal protein L32): Large ribosomal subunit protein eL32
- RPL35 (ribosomal protein L35): Large ribosomal subunit protein uL29
- RPL35A (ribosomal protein L35a): Large ribosomal subunit protein eL33
- RPL36 (ribosomal protein L36): Large ribosomal subunit protein eL36
- RPL36A (ribosomal protein L36a): Large ribosomal subunit protein eL42
- RPL37A (ribosomal protein L37a): Large ribosomal subunit protein eL43
- RPL39 (ribosomal protein L39): Large ribosomal subunit protein eL39
- RPL4 (ribosomal protein L4): Large ribosomal subunit protein uL4
- RPL5 (ribosomal protein L5): Large ribosomal subunit protein uL18
- RPL6 (ribosomal protein L6): Large ribosomal subunit protein eL6
- RPL7 (ribosomal protein L7): Large ribosomal subunit protein uL30
- RPL7A (ribosomal protein L7a): Large ribosomal subunit protein eL8
- RPL8 (ribosomal protein L8): Large ribosomal subunit protein uL2
- RPL9 (ribosomal protein L9): Large ribosomal subunit protein uL6
- RPLP0 (ribosomal protein lateral stalk subunit P0): Large ribosomal subunit protein uL10
- RPLP1 (ribosomal protein lateral stalk subunit P1): Large ribosomal subunit protein P1
- RPLP2 (ribosomal protein lateral stalk subunit P2): Large ribosomal subunit protein P2
- RPS11 (ribosomal protein S11): Small ribosomal subunit protein uS17
- RPS12 (ribosomal protein S12): Small ribosomal subunit protein eS12
- RPS13 (ribosomal protein S13): Small ribosomal subunit protein uS15
- RPS14 (ribosomal protein S14): Small ribosomal subunit protein uS11
- RPS15 (ribosomal protein S15): Small ribosomal subunit protein uS19
- RPS15A (ribosomal protein S15a): Small ribosomal subunit protein uS8
- RPS16 (ribosomal protein S16): Small ribosomal subunit protein uS9
- RPS17 (ribosomal protein S17): Small ribosomal subunit protein eS17
- RPS18 (ribosomal protein S18): Small ribosomal subunit protein uS13
- RPS2 (ribosomal protein S2): Small ribosomal subunit protein uS5
- RPS23 (ribosomal protein S23): Small ribosomal subunit protein uS12
- RPS24 (ribosomal protein S24): Small ribosomal subunit protein eS24
- RPS29 (ribosomal protein S29): Small ribosomal subunit protein uS14
- RPS3A (ribosomal protein S3A): Small ribosomal subunit protein eS1
- RPS6 (ribosomal protein S6): Small ribosomal subunit protein eS6
- RPS7 (ribosomal protein S7): Small ribosomal subunit protein eS7
- RPS8 (ribosomal protein S8): Small ribosomal subunit protein eS8
- RPS9 (ribosomal protein S9): Small ribosomal subunit protein uS4
- RSL1D1 (ribosomal L1 domain containing 1): Ribosomal L1 domain-containing protein 1
- SCYL2 (SCY1 like pseudokinase 2): SCY1-like protein 2
- SLC25A5 (solute carrier family 25 member 5): ADP/ATP translocase 2
- SNU13 (small nuclear ribonucleoprotein 13): NHP2-like protein 1
- SRP14 (signal recognition particle 14): Signal recognition particle 14 kDa protein
- SRPK1 (SRSF protein kinase 1): SRSF protein kinase 1
- TCOF1 (treacle ribosome biogenesis factor 1): Treacle protein
- TOP1 (DNA topoisomerase I): DNA topoisomerase 1
- TUBA1A (tubulin alpha 1a): Tubulin alpha-1A chain
- TUBB1 (tubulin beta 1 class VI): Tubulin beta-1 chain
- TUFM (Tu translation elongation factor, mitochondrial): Elongation factor Tu, mitochondrial
- U2AF1 (U2 small nuclear RNA auxiliary factor 1): Splicing factor U2AF 35 kDa subunit
- U2AF2 (U2 small nuclear RNA auxiliary factor 2): Splicing factor U2AF 65 kDa subunit
- YBX1 (Y-box binding protein 1): Y-box-binding protein 1
